Reaction: D 4 Hydroxy 2 oxoglutarate + L-glutamate = 2-oxoglutarate + 4-Hydroxy-L-glutamate
Not balanced or not checked.
Compounds:
- D 4 Hydroxy 2 oxoglutarate (MNXM1091954; biggM:4h2oxg)
- L-glutamate (MNXM741173; chebi:29985), C5H8NO4, charge -1, SMILES [NH3+][C@@H](CCC(=O)[O-])C(=O)[O-]
- 2-oxoglutarate (MNXM1368744; chebi:16810), C5H4O5, charge -2, SMILES O=C([O-])CCC(=O)C(=O)[O-]
- 4-Hydroxy-L-glutamate (MNXM733012; biggM:4hglu)

The same reaction in each source database:
- BiGG: L-Glutamate + D 4 Hydroxy 2 oxoglutarate = 2-Oxoglutarate + 4-Hydroxy-L-glutamate

Names: Aspartate transaminase

Source identifiers: BiGG ASPTA2
MetaNetX MNXR154810
